Automatic matches of the figure's words to Homo sapiens gene names (unchecked): AIMP2, PLCB1, PLCB2, PLCB3, PLCB4, PRRT2, PRKCA, PRKCB, PRKCD, PRKCE, PRKCG, PRKCH, PRKCI, PRKCQ, PRKCZ, PRKD3, AKT1, AKT2, AKT3, CRK, MAPK14, MAPK1, GRAP2, AHSA1, POLDIP2, MAPK11, MAPK12, MAPK13, ARHGEF2, SLC2A4RG, PREX1, RAC1, RAC2, RAC3, RHOG, NCF1, NCF4, CYBA, DECR1

Caption: The fMLF-induced signaling events leading to the activation of phagocyte NADPH oxidase (Nox2). Depicted schematically are major signaling pathways activated by fMLF that results in NADPH oxidase activation in neutrophils. Upon activation of the Gαi proteins, the released Gβγ subunits trigger PI3K activation, resulting in the production PIP3 and its degradation products. The Gβγ and PIP3-mediated p-Rex1 activation is key to the conversion of GDP-bound Rac small GTPase to GTP-bound Rac, which translocates to membrane and associates with gp91phox.Gβγ is also responsible for PLCβ2 activation, leading to the production of the second mesengers diacyl glycerol and 1,4,5-inositol trisphosphate (IP3), which stimulate PKC activation. Isoforms of PKC (PKCδ, PKCξ, PKCβII, and PKCα), MAPK (p38, ERK), and Akt are known to catalyze the phosphorylation of p47phox in fMLF-stimulated neutrophils, prompting membrane translocation of the cytosolic factors. The PX domain in p47phox also facilitates its membrane association. Assembly of a membrane complex of NADPH oxidase is key to its conversion of molecular oxygen to superoxide. Omitted in this drawing is the phospholipase D (PLD) activation pathway, which is reported to contribute to fMLF-induced superoxide generation.
Paper: International Union of Basic and Clinical Pharmacology. LXXIII. Nomenclature for the Formyl Peptide Receptor (FPR) Family. RICHARD D. YE, et al. Pharmacol Rev. 2009 Jun;61(2):119-161. PMC2745437, F6
Pathway figure: FMLF-induced signaling events leading to the activation of phagocyte NADPH oxidase (Nox2)
